Matricellular TSP1 via CD47 restricts NO-sGC-cGMP signaling
Regulation of soluble guanylate cyclase by matricellular thrombospondins: implications for blood flow. Natasha M. Rogers, et al. Front Physiol. 2014;5:134. PMC3983488, Figure 1

Matricellular TSP1 via CD47 restricts NO-sGC-cGMP signaling. TSP1 inhibits the sGC-cGMP axis via multiple mechanisms to circumvent its beneficial effects. Upstream of sGC-cGMP, TSP1 engages CD47 altering cell calcium flux and VEGF receptor signaling to inhibit eNOS-stimulated NO production. TSP1 via CD36 also inhibits eNOS stimulation in endothelial cells by limiting essential free fatty acid uptake (not pictured). TSP1 through CD47, and SIRP-α, stimulates pathologic superoxide production which catabolizes NO. Increased ROS can be expected to alter adversely key protein residues further inhibiting the sGC-cGMP pathway. At the levels of sGC, TSP1 via CD47 directly inhibits sGC and inhibits its sensitivity to NO and non-NO activation. TSP1 can also stimulate increased calcium flux in certain cells which inhibits sGC activation in T cells. TSP1 via CD47 also inhibits synthesis of H2S which in turn regulates sGC. Extracellular β-amyloid binds to CD36 and cross talk with CD47 inhibits NO and non-NO activation of sGC. Finally, in vascular smooth muscle cells and platelets TSP1 via CD47 inhibits activation of cGMP-dependent protein kinase.

Possible Homo sapiens genes, matched automatically to the figure's text: CD47, SIRPA, CD36, CBS, SRC
